Text mining of the figure suggests these Homo sapiens genes: PRKAG2, PRKAG3, CD8A, CD8B, MTOR, NELFCD, PRKAA1, PRKAA2, PRKAB1, PRKAB2, PRKAG1

Caption: Metabolic pathways influence effector function of multiple cell types. Glycolysis is typically associated with inflammatory functions of immune cells whereas oxidative phosphorylation is associated with suppressive or reparative functions. Activated CD4 T cells in SLE have enhanced glycolysis and oxidative phosphorylation. Metformin inhibits mitochondrial complex 1, thereby inhibiting oxidative phosphorylation, but also acts via the mTOR pathway to increase fatty acid oxidation and glycolysis. The latter is inhibited by 2 deoxy-glucose (2DG), explaining why the combination of metformin and 2DG can reverse active SLE in mouse models, whereas neither drug can do this alone [].
Paper: Emerging areas for therapeutic discovery in SLE. Naomi I. Maria, et al. Curr Opin Immunol. 2018 Dec;55:1-8. PMC6800568, Figure 3
Pathway figure: Metabolic pathways are fertile ground for therapeutic interventions in SLE
